9-lipoxygenase and 9-hydroperoxide lyase pathway

Organisms with evidence: Cucumis sativus, Oryza sativa
Source: MetaCyc

Reactions in order:
1. linoleate + oxygen => (9S)-HPODE (EC 1.13.11.58; RXN-8495)
   enzyme: linoleate 9S-lipoxygenase, gene not recorded
   enzyme: lionoleate:O2 9S-oxidoreductase [Solanum tuberosum], encoded by LOX1 (O24379); cofactors: Fe3+
   enzyme: linoleate:O2 9S-oxidoreductase [Oryza sativa], encoded by r9-LOX1 (Os03g0699700)
   enzyme: linoleate 9S-oxygenase [Solanum tuberosum], encoded by lox1-St-2 (Q9SC16)
   enzyme: linoleate 9S-lipoxygenase [Avena sativa], encoded by LOX2 (G1JSL5), LOX1
2. (9S)-HPODE => 9-oxononanoate + (E)-2-nonen-1-al (EC 4.2.1.M17; RXN-8502)
   enzyme: 9-HPODE lyase [Oryza sativa], encoded by HPL1 (Q7X9C2), HPL2
   enzyme: 9-HPODE lyase, gene not recorded (protein 9/13-hydroperoxide lyase)
3. α-linolenate + oxygen => 9(S)-HPOTE (EC 1.13.11.58; RXN-8497)
   enzyme: α-linolenate:O2 9S-oxidoreductase [Solanum tuberosum], encoded by LOX1 (O24379); cofactors: Fe3+
   enzyme: α-linolenate 9S-lipoxygenase [Avena sativa], encoded by LOX2 (G1JSL5)
   enzyme: α-linolenate 9S-oxygenase [Solanum tuberosum], encoded by lox1-St-2 (Q9SC16)
   enzyme: α-linolenate 9S-lipoxygenase, gene not recorded
   enzyme: α-linolenate:O2 9S-oxidoreductase [Oryza sativa], encoded by r9-LOX1 (Os03g0699700)
   enzyme: linolenate 9S-lipoxygenase [Avena sativa], encoded by LOX1
4. 9(S)-HPOTE => 9-oxononanoate + (2E,6Z)-non-2,6-dienal (EC 4.2.1.M17; RXN-8503)
   enzyme: 9-HPOTE lyase, gene not recorded (protein 9/13-hydroperoxide lyase)
   enzyme: 9-HPOTE lyase [Oryza sativa], encoded by HPL1 (Q7X9C2), HPL2

Genes (6): LOX1, r9-LOX1, lox1-St-2, LOX2, HPL1, HPL2

Identifier: PWY-5408
Synonyms: 9-lipoxygenase and 9-hydroperoxide lyase pathway,9-LOX and 9-HPL pathway,9-oxo-nonanoate biosynthesis
Pathway class: Fatty Acid Derivative Biosynthesis
Part of: superpathway of lipoxygenase
Expected taxonomic range: Viridiplantae
References: PMID 12452441, 12221977, 16116284, 11828481

Summary:
Lipoxygenases (LOX) are nonheme iron-containing enzymes that catalyze the dioxygenation of fatty acids with a 1,4-pentadiene structure and are ubiquitous among eukaryotes. In plants, LOX enzymes are known to insert oxygen at position C-9 (9-LOX) or position C-13 (13-LOX) (counting from the carboxylate group) of linoleate and α-linolenate, the most abundant fatty acids in plant membrane lipids [PMID 12452441]. In several plants,

The oxygen is inserted into one of the carbons that participate in the cis double bonds of the substrate. During the process that bond is moved to a neighboring carbon and changes to a trans configuration. So, for example, linoleate ((9Z,12Z)-octadeca-9,12-dienoate) becomes 9(S)-hydroperoxy-10(E),12(Z)-octadecadienoate via 9-LOX activity, and (13S)-HPODE via 13-LOX activity. In plants, most reported LOXs are 13-LOXs, which are important in the biosynthesis of plant hormone jasmonic acid.

The hydroperoxide intermediates can be converted to aldehydes and oxoacids by hydroperoxide lyases (HPL). HPLs are divided into two groups, 9-HPL and 13-HPL, depending on their substrate preferences, either being 9-hydroperoxides, or 13-hydroperoxides. The aldehydes produced by 9-HPL are known as defense compounds, as well as special flavors. For example, (2E)-nonenal gives the cardboard flavor of aged beer, and the off-flavor of aged milled rice. 9-HPL activity has only been reported from a few plant species including rice and cucumber.
